MNXR119910: reaction in the MetaNetX namespace

Reaction: GDP-6-deoxy-4-keto-L-xylo-heptose = GDP-6-deoxy-4-keto-L-ribo-heptose
Mass and charge balanced.
Compounds:
- GDP-6-deoxy-4-keto-L-xylo-heptose (MNXM1100611; metacycM:CPD-17418), C17H23N5O16P2, charge -2, SMILES NC1=NC2=C(N=CN2[C@@H]2O[C@H](COP(=O)([O-])OP(=O)([O-])O[C@H]3O[C@@H](CCO)C(=O)[C@@H](O)[C@@H]3O)[C@@H](O)[C@H]2O)C(=O)N1
- GDP-6-deoxy-4-keto-L-ribo-heptose (MNXM1100943; metacycM:CPD-17417), C17H23N5O16P2, charge -2, SMILES NC1=NC2=C(N=CN2[C@@H]2O[C@H](COP(=O)([O-])OP(=O)([O-])O[C@H]3O[C@@H](CCO)C(=O)[C@H](O)[C@@H]3O)[C@@H](O)[C@H]2O)C(=O)N1
EC numbers: 5.1.3

The same reaction in each source database:
- MetaCyc RXN-16168: GDP-6-deoxy-4-keto-L-ribo-heptose <=> GDP-6-deoxy-4-keto-L-xylo-heptose
- ModelSEED rxn48103: GDP-6-deoxy-4-keto-L-ribo-heptose = GDP-6-deoxy-4-keto-L-xylo-heptose
